conserved hypothetical protein (PA3380); also called phnG

Organism: Pseudomonas aeruginosa PAO1
Location: Cytoplasmic
General function: organic phosphonate transport, organic phosphonate metabolic process

Gene Ontology:
Process: organic phosphonate transport; organic phosphonate metabolic process